Curated chemical-gene interactions, Comparative Toxicogenomics Database
Organism: Mus musculus

Effects on cell and tissue processes:
- the compound affects cell redox homeostasis, in Liver (PMID 20583318)
- the compound affects cell redox homeostasis, in Kidney (PMID 20583318)
- the compound affects cell redox homeostasis, in Heart (PMID 20583318)
- [the compound affects cell redox homeostasis] which results in increased abundance of Sulfhydryl Compounds, in Liver (PMID 20583318)
- [the compound affects cell redox homeostasis] which results in increased abundance of Sulfhydryl Compounds, in Kidney (PMID 20583318)
- [the compound affects cell redox homeostasis] which results in increased abundance of Sulfhydryl Compounds, in Heart (PMID 20583318)
- the compound results in decreased lactate dehydrogenase activity, in Liver (PMID 20583318)
- [the compound results in decreased lactate dehydrogenase activity] which results in decreased oxidation of Lactic Acid, in Liver (PMID 20583318)
- [the compound results in decreased lactate dehydrogenase activity] which results in decreased reduction of NAD, in Liver (PMID 20583318)
- the compound affects L-ascorbic acid metabolic process, in Liver (PMID 20583318)
- [the compound affects L-ascorbic acid metabolic process] which results in increased abundance of Ascorbic Acid, in Liver (PMID 20583318)

Compound: dicholesteroyl diselenide (MeSH C539240)
